Possible Homo sapiens genes, matched automatically to the figure's text: CHRFAM7A

Caption: SL pathway in rice. Gray and white arrows indicate the SL biosynthesis and signaling, respectively
Paper: Upregulation of DWARF27 is associated with increased strigolactone levels under sulfur deficiency in rice. Masato Shindo, et al. Plant Direct. 2018 Apr;2(4):e00050. PMC6508544, F1
Pathway figure: SL pathway in rice
